Cholesterol Esters
Homo sapiens, Comparative Toxicogenomics Database, MeSH D002788

Interactions in context:
- SAN 58035 promotes the reaction [Cholesterol Esters results in increased cleavage of CASP3 protein] (PMID 28275691)
- [Troglitazone results in decreased expression of FADS2 mRNA] which affects the abundance of Cholesterol Esters (PMID 11916926)
- Dichlorvos inhibits the reaction [[LCAT protein results in increased metabolism of Lecithins] which results in increased chemical synthesis of Cholesterol Esters] (PMID 4847537)
- Fenitrothion inhibits the reaction [[LCAT protein results in increased metabolism of Lecithins] which results in increased chemical synthesis of Cholesterol Esters] (PMID 4847537)
- [LCAT protein results in increased metabolism of Lecithins] which results in increased chemical synthesis of Cholesterol Esters (PMID 4847537)
- Methyl Parathion inhibits the reaction [[LCAT protein results in increased metabolism of Lecithins] which results in increased chemical synthesis of Cholesterol Esters] (PMID 4847537)
- polyserine inhibits the reaction [[LCAT protein results in increased metabolism of Lecithins] which results in increased chemical synthesis of Cholesterol Esters] (PMID 4847537)
- SAN 58035 promotes the reaction [Cholesterol Esters results in increased expression of MAP1LC3B protein modified form] (PMID 28275691)
- SAN 58035 promotes the reaction [Cholesterol Esters results in increased expression of SQSTM1 protein] (PMID 28275691)

Effects on cell and tissue processes:
- [2-chloroethyl ethyl sulfide affects lipid biosynthetic process] which results in increased abundance of Cholesterol Esters, in Bronchi, Epithelial Cells, Cell Line, Transformed (PMID 36106344)
- [bisphenol A results in decreased lipid homeostasis] which results in increased abundance of Cholesterol Esters, in Hepatocytes, Cell Line, Tumor (PMID 32353385)
- [Diethylhexyl Phthalate results in decreased lipid homeostasis] which results in increased abundance of Cholesterol Esters, in Hepatocytes, Cell Line, Tumor (PMID 32353385)
- [Isoniazid affects lipid modification] which affects the lipidation of Cholesterol Esters, in Hep G2 Cells (PMID 40015660)
- [Aerosols affects membrane raft organization] which results in decreased abundance of Cholesterol Esters, in A549 Cells, Membrane Microdomains (PMID 33469865)
- Nicotine inhibits the reaction [[Aerosols affects membrane raft organization] which results in decreased abundance of Cholesterol Esters], in A549 Cells, Membrane Microdomains (PMID 33469865)
- epigallocatechin gallate inhibits the reaction [[EGF protein results in increased positive regulation of cholesterol biosynthetic process] which results in increased abundance of Cholesterol Esters], in MCF-7 Cells (PMID 12931129)
- theaflavin-3,3'-digallate inhibits the reaction [[EGF protein results in increased positive regulation of cholesterol biosynthetic process] which results in increased abundance of Cholesterol Esters], in MCF-7 Cells (PMID 12931129)
- [Cholesterol results in increased positive regulation of cholesterol metabolic process] which results in increased abundance of Cholesterol Esters, in Hep G2 Cells (PMID 28275691)
- [Cyclosporine results in decreased positive regulation of cholesterol metabolic process] which results in decreased abundance of Cholesterol Esters, in Hep G2 Cells (PMID 25562108)
- [SAN 58035 results in decreased positive regulation of cholesterol metabolic process] which results in decreased abundance of Cholesterol Esters, in Hep G2 Cells (PMID 28275691)
- [geraniol affects regulation of lipid biosynthetic process] which results in increased chemical synthesis of Cholesterol Esters, in Hep G2 Cells (PMID 21735455)
- [Simvastatin affects regulation of lipid biosynthetic process] which results in increased chemical synthesis of Cholesterol Esters, in Hep G2 Cells (PMID 21735455)
